Organism: Yersinia pseudotuberculosis serotype O:3 (strain YPIII)

Sub-pathway: phosphatidylethanolamine from CDP-diacylglycerol
Step 2 of 2: Phosphatidylserine decarboxylase proenzyme, gene psd (YPK_3810), UniProt B1JMP9, EC 4.1.1.65
  a 1,2-diacyl-sn-glycero-3-phospho-L-serine + H(+) = a 1,2-diacyl-sn-glycero-3-phosphoethanolamine + CO2 [RHEA:20828]
  Cofactors: pyruvate
  Location: Cell membrane; Peripheral membrane protein
  Evidence for the pathway: by sequence model

Pathway: phosphatidylethanolamine biosynthesis (phospholipid metabolism) in Yersinia pseudotuberculosis serotype O:3 (strain YPIII).
